Prcp (MGI:MGI:1919711)
Organism: Mus musculus
Type: Gene Ontology causal activity model

Annotated activities:
- Prcp acts causally upstream of or within glucose homeostasis [mutant phenotype: PMID 22454290]
- Prcp acts causally upstream of or within plasma kallikrein-kinin cascade [mutant phenotype: PMID 21297000]
- Prcp acts causally upstream of or within angiogenesis involved in wound healing [mutant phenotype: PMID 23744584]
- Prcp acts causally upstream of or within regulation of blood vessel endothelial cell migration [mutant phenotype: PMID 23744584]
- Prcp acts causally upstream of or within energy homeostasis [mutant phenotype: PMID 22454290]
- Prcp acts causally upstream of or within regulation of thyroid hormone receptor signaling pathway [mutant phenotype: PMID 22202165]
- Prcp acts causally upstream of or within negative regulation of systemic arterial blood pressure [mutant phenotype: PMID 21297000]
- Prcp acts causally upstream of or within regulation of reactive oxygen species metabolic process [mutant phenotype: PMID 21297000]
Other statements:
- Prcp (located in basal part of cell (part of epithelial cell of proximal tubule)) [direct assay: PMID 21297000]
- Prcp (located in lysosome) [direct assay: PMID 29514215]